Hydrogen sulfide mediates the protection of dietary restriction against renal senescence in aged F344 rats
Hydrogen sulfide mediates the protection of dietary restriction against renal senescence in aged F344 rats. Wen-juan Wang, et al. Sci Rep. 2016;6:30292. PMC4960595, F1

When cystathionine is in the state of lack, it will cause a compensatory enhancement of CGL and CBS in TSP, as a result of increased expression of H2S. SAM, S-adenosylmethionine; SAH, S-adenosylhomocysteine; CBS, cystathionine beta-synthase; CGL, cystathionine gamma-lyase; TSP, transsulfuration pathway; H2S, hydrogen sulfide; GSH, glutathione.
